# Rex regulon

Organism: Geobacillus kaustophilus HTA426
Source: RegPrecise 3
Regulator type: Transcription factor
Regulation mode: repressor
Size: 3 genes in 3 operons
Method: comparative genomics reconstruction; positions are relative to the first gene's start codon

Regulated operons:
Operon ndh2
  Site: AACGTGAATTATTTCACAAA at -102 (score 5.6)
  ndh2 (GK2953): NADH dehydrogenase (EC 1.6.99.3)
Operon nirS
  Site: ATTGCTCATTATTTCACAAA at -122 (score 5.7)
  nirS (GK0767): Copper-containing nitrite reductase (EC 1.7.2.1)
Operon ldh
  Site: AATGTGAATATATTCACAAA at -42 (score 5.5)
  ldh (GK0475): L-lactate dehydrogenase (EC 1.1.1.27)

Biological process: Energy metabolism
Effector: NADH
Regulator family: Rex
Regulator locus tag: GK0242
Regulog: Rex - Bacillales
